Eps15l1 (MGI:MGI:104582)
Organism: Mus musculus
Type: Gene Ontology causal activity model

Other statements:
- Eps15l1 (part of clathrin coat of coated pit (part of fibroblast)) [direct assay: PMID 18434600]